Organism: Homo sapiens
Source: HGNC, mainclass

Members (7):
- IDE, NRDC, PITRM1, PMPCA, PMPCB, UQCRC1, UQCRC2

Category: M16 metallopeptidases